Reaction class: C1b-C8y:*-C8y:C2c+C6a-C8y+C6a; C5a-C8y:O5a+*-*+C8y:C1a+C8y-C1a+C8y
KEGG reaction class RC01656 (atom-type changes at the reaction centre, the different atoms and the matched atoms)

[Substrate-product pairs]
* Tetracenomycin F2 / Tetracenomycin F1

[Reactions]
* Tetracenomycin F2 <=> Tetracenomycin F1 + H2O (R06699)
